Organism: Homo sapiens

Regulation collected from pathway and interaction resources:
ATM (Serine-protein kinase ATM) inhibits [this gene product] [PhosphoSite, Reactome, SIGNOR, SPIKE, iPTMnet; PMID 19377469, 20713054, 17525332]
Phosphorylation at Ser68 by ATM [PhosphoSite, Reactome, SIGNOR; PMID 19377469]
Binding partners, no direction known: CDKN2A [HINT, IntAct; PMID 20713054, 25691462]; CDKN2A [HINT, IntAct; PMID 20713054, 25691462]

Intercellular roles and location: intracellular

Target: ZNF420
Identifier: Q8TAQ5
Protein name: Zinc finger protein 420